AG 2034
organism not stated, Comparative Toxicogenomics Database, MeSH C105066

AG 2034 results in decreased activity of protein:
- GART (PMID 21879757)
